Regulon: THF regulon
Species: Clostridium sp. OhILAs
Database: RegPrecise 3
Biological process: Folate metabolism
Effector: Tetrahydrofolate
Regulator family: RF01831
Regulog: THF - Clostridiaceae
Regulator type: RNA regulatory element
Size: 1 genes in 1 operons
Method: comparative genomics reconstruction; positions are relative to the first gene's start codon

Regulated operons:
- folT. Element: TCAGAGTAGATATTG... at -172 (score 81.1). Genes: folT (Clos_2421): Substrate-specific component FolT of folate ECF transporter.
